A drug

## Properties
  Component: Telmisartan, (Amlodipine besylate | Amlodipine maleate | Amlodipine), Hydrochlorothiazide

## Efficacy
  Antihypertensive

## Metabolism
  Enzyme: CYP3A4, UGT

## Class
  Cardiovascular agent
  DG01925  Renin-angiotensin system inhibitor
  DG03231  Antihypertensive
  Metabolizing enzyme substrate
  DG01633  CYP3A/CYP3A4 substrate
  DG02913  CYP3A4 substrate
  DG02924  UGT substrate

Name of this drug: Telmisartan, amlodipine and hydrochlorothiazide
KEGG drug D10805
Also called: Micatrio (TN)

## Classification
  Anatomical Therapeutic Chemical (ATC) classification > C CARDIOVASCULAR SYSTEM > C09 AGENTS ACTING ON THE RENIN-ANGIOTENSIN SYSTEM > C09D ANGIOTENSIN II RECEPTOR BLOCKERS (ARBs), COMBINATIONS > C09DX Angiotensin II receptor blockers (ARBs), other combinations > C09DX08 Telmisartan, amlodipine and hydrochlorothiazide
  Therapeutic category of drugs in Japan > 2  Agents affecting individual organs > 21  Cardiovascular agents > 214  Antihypertensives > 2149  Others
  Drug groups > Cardiovascular agent > DG01925  Renin-angiotensin system inhibitor
  Drug groups > Cardiovascular agent > DG03231  Antihypertensive
  Drug groups > Metabolizing enzyme substrate > DG01633  CYP3A/CYP3A4 substrate > DG02913  CYP3A4 substrate
  Drug groups > Metabolizing enzyme substrate > DG02924  UGT substrate
  Drug metabolizing enzymes and transporters [br08309.html] > Drug metabolizing enzymes

## Comment
  Telmisartan is primarily metabolized by UDP-glucuronosyltransferase (UGT).
  Amlodipine is primarily metabolized by CYP3A4.
  Therapeutic category: 2149
  ATC code: C09DX08
  Product: D10805<JP>

## Cross-references
  PubChem: 319075065
